calipyridone A biosynthetic gene cluster (FunBGCs FBGC00552)

Organism: Aspergillus californicus IBT 16748
Core enzymes: PKS-NRPS

Genes, in cluster order
- cpdC: methyltransferase CpdC
- cpdB: methyltransferase CpdB
- cpdA: polyketide synthase-nonribosomal peptide synthetase CpdA

References: PMID 35045257, doi:10.1021/acs.orglett.1c03792